Transport, Outer Membrane Porin in Shigella sonnei Ss046 (part 1 of 2)
Subsystem of iSSON_1240, a genome-scale metabolic model of Shigella sonnei Ss046. It holds 271 reactions and 5 genes.

- (R)-Propane-1,2-diol [extracellular space] ⇌ (R)-Propane-1,2-diol [periplasm]. (R)-Propane-1,2-diol transport via diffusion (extracellular to periplasm), encoded by phoE [SSON_0283] or ompF [SSON_0932] or SSON_1748 or ompC [SSON_2273].
- (S)-Propane-1,2-diol [extracellular space] ⇌ (S)-Propane-1,2-diol [periplasm]. (S)-Propane-1,2-diol transport via diffusion (extracellular to periplasm), encoded by phoE [SSON_0283] or ompF [SSON_0932] or SSON_1748 or ompC [SSON_2273].
- 2',3'-Cyclic AMP [extracellular space] ⇌ 2',3'-Cyclic AMP [periplasm]. 23cAMP transport via diffusion (extracellular to periplasm), encoded by phoE [SSON_0283] or ompF [SSON_0932] or SSON_1748 or ompC [SSON_2273].
- 2',3'-Cyclic CMP [extracellular space] ⇌ 2',3'-Cyclic CMP [periplasm]. 23cCMP transport via diffusion (extracellular to periplasm), encoded by phoE [SSON_0283] or ompF [SSON_0932] or SSON_1748 or ompC [SSON_2273].
- 2',3'-Cyclic GMP [extracellular space] ⇌ 2',3'-Cyclic GMP [periplasm]. 23cGMP transport via diffusion (extracellular to periplasm), encoded by phoE [SSON_0283] or ompF [SSON_0932] or SSON_1748 or ompC [SSON_2273].
- 2',3'-Cyclic UMP [extracellular space] ⇌ 2',3'-Cyclic UMP [periplasm]. 23cUMP transport via diffusion (extracellular to periplasm), encoded by phoE [SSON_0283] or ompF [SSON_0932] or SSON_1748 or ompC [SSON_2273].
- 2,3-diaminopropionate [extracellular space] ⇌ 2,3-diaminopropionate [periplasm]. 2,3-diaminopropionate transport via diffusion, encoded by phoE [SSON_0283] or ompF [SSON_0932] or SSON_1748 or ompC [SSON_2273].
- Meso-2,6-Diaminoheptanedioate [extracellular space] ⇌ Meso-2,6-Diaminoheptanedioate [periplasm]. Meso-2,6-Diaminoheptanedioate transport via diffusion (extracellular to periplasm), encoded by phoE [SSON_0283] or ompF [SSON_0932] or SSON_1748 or ompC [SSON_2273].
- 3,4-Dihydroxyphenylacetaldehyde [extracellular space] ⇌ 3,4-Dihydroxyphenylacetaldehyde [periplasm]. Dihydroxyphenylacetaldehyde transport via diffusion (extracellular to periplasm), encoded by phoE [SSON_0283] or ompF [SSON_0932] or SSON_1748 or ompC [SSON_2273].
- 3 AMP [extracellular space] ⇌ 3 AMP [periplasm]. 3AMP transport via diffusion (extracellular to periplasm), encoded by phoE [SSON_0283] or ompF [SSON_0932] or SSON_1748 or ompC [SSON_2273].
- 3 CMP [extracellular space] ⇌ 3 CMP [periplasm]. 3CMP transport via diffusion (extracellular to periplasm), encoded by phoE [SSON_0283] or ompF [SSON_0932] or SSON_1748 or ompC [SSON_2273].
- Guanosine 3 phosphate [extracellular space] ⇌ Guanosine 3 phosphate [periplasm]. 3GMP transport via diffusion (extracellular to periplasm), encoded by ompF [SSON_0932] or SSON_1748 or ompC [SSON_2273] or phoE [SSON_0283].
- L-alanine-D-glutamate-meso-2,6-diaminoheptanedioate-D-alanine [extracellular space] ⇌ L-alanine-D-glutamate-meso-2,6-diaminoheptanedioate-D-alanine [periplasm]. LalaDgluMdapDala (pentapeptide) transport via diffusion (extracellular to periplasm), encoded by phoE [SSON_0283] or ompF [SSON_0932] or SSON_1748 or ompC [SSON_2273].
- 5-Dehydro-D-gluconate [extracellular space] ⇌ 5-Dehydro-D-gluconate [periplasm]. 5-Dehydro-D-gluconate transport via diffusion (extracellular to periplasm), encoded by phoE [SSON_0283] or ompF [SSON_0932] or ompC [SSON_2273] or SSON_1748.
- 5-Methylthio-D-ribose [extracellular space] ⇌ 5-Methylthio-D-ribose [periplasm]. 5-Methylthio-D-ribose transport via proton diffusion (extracellular to periplasm), encoded by SSON_1748 or ompF [SSON_0932] or ompC [SSON_2273] or phoE [SSON_0283].
- 3-Hydroxypropanoate [extracellular space] ⇌ 3-Hydroxypropanoate [periplasm]. 3-hydroxypropionate transport via diffusion (extracellular to periplasm), encoded by SSON_1748 or ompF [SSON_0932] or ompC [SSON_2273] or phoE [SSON_0283].
- 4-Aminobutanoate [extracellular space] ⇌ 4-Aminobutanoate [periplasm]. 4-aminobutyrate transport via diffusion (extracellular to periplasm), encoded by phoE [SSON_0283] or ompF [SSON_0932] or SSON_1748 or ompC [SSON_2273].
- Acetoacetate [extracellular space] ⇌ Acetoacetate [periplasm]. Acetoacetate transport via diffusion (extracellular to periplasm), encoded by phoE [SSON_0283] or ompF [SSON_0932] or SSON_1748 or ompC [SSON_2273].
- Acetaldehyde [extracellular space] ⇌ Acetaldehyde [periplasm]. Acetaldehyde transport via diffusion (extracellular to periplasm), encoded by phoE [SSON_0283] or ompF [SSON_0932] or SSON_1748 or ompC [SSON_2273].
- N-Acetyl-D-galactosamine 1-phosphate [extracellular space] ⇌ N-Acetyl-D-galactosamine 1-phosphate [periplasm]. N-acetyl-D-galactosamine 1-phosphate transport via diffusion (extracellular to periplasm), encoded by phoE [SSON_0283] or ompF [SSON_0932] or SSON_1748 or ompC [SSON_2273].
- N-Acetyl-D-galactosamine [extracellular space] ⇌ N-Acetyl-D-galactosamine [periplasm]. N-acetyl-D-galactosamine transport via diffusion (extracellular to periplasm), encoded by phoE [SSON_0283] or ompF [SSON_0932] or SSON_1748 or ompC [SSON_2273].
- N-Acetyl-D-glucosamine 1-phosphate [extracellular space] ⇌ N-Acetyl-D-glucosamine 1-phosphate [periplasm]. N-acetyl-D-glucosamine 1-phosphate transport via diffusion (extracellular to periplasm), encoded by phoE [SSON_0283] or ompF [SSON_0932] or SSON_1748 or ompC [SSON_2273].
- L-alanine-D-glutamate-meso-2,6-diaminoheptanedioate [extracellular space] ⇌ L-alanine-D-glutamate-meso-2,6-diaminoheptanedioate [periplasm]. LalaDgluMdap (tripeptide) transport via diffusion (extracellular to periplasm), encoded by phoE [SSON_0283] or ompF [SSON_0932] or SSON_1748 or ompC [SSON_2273].
- 3 UMP [extracellular space] ⇌ 3 UMP [periplasm]. 3UMP transport via diffusion (extracellular to periplasm), encoded by phoE [SSON_0283] or ompF [SSON_0932] or SSON_1748 or ompC [SSON_2273].
- 4-Hydroxyphenylacetaldehyde [extracellular space] ⇌ 4-Hydroxyphenylacetaldehyde [periplasm]. 4-hydroxyphenylacetaldehyde transport via diffusion (extracellular to periplasm), encoded by phoE [SSON_0283] or ompF [SSON_0932] or SSON_1748 or ompC [SSON_2273].
- N-Acetyl-D-glucosamine [extracellular space] ⇌ N-Acetyl-D-glucosamine [periplasm]. N-Acetyl-D-glucosamine transport via diffusion (extracellular to periplasm), encoded by phoE [SSON_0283] or ompF [SSON_0932] or SSON_1748 or ompC [SSON_2273].
- N-Acetyl-D-mannosamine [extracellular space] ⇌ N-Acetyl-D-mannosamine [periplasm]. N-acetyl-D-mannosamine transport via diffusion (extracellular to periplasm), encoded by phoE [SSON_0283] or ompF [SSON_0932] or SSON_1748 or ompC [SSON_2273].
- N-Acetylmuramate [extracellular space] → N-Acetylmuramate [periplasm]. N-acetylmuramate transport via diffusion (extracellular to periplasm), encoded by phoE [SSON_0283] or ompF [SSON_0932] or SSON_1748 or ompC [SSON_2273].
- Agmatine [extracellular space] ⇌ Agmatine [periplasm]. Agmatine transport via diffusion (extracellular to periplasm), encoded by phoE [SSON_0283] or ompF [SSON_0932] or SSON_1748 or ompC [SSON_2273].
- O-Acetyl-L-serine [extracellular space] ⇌ O-Acetyl-L-serine [periplasm]. O-Acetyl-L-serine transport via diffusion (extracellular to periplasm), encoded by SSON_1748 or ompC [SSON_2273] or phoE [SSON_0283] or ompF [SSON_0932].
- Acetate [extracellular space] ⇌ Acetate [periplasm]. Acetate transport via diffusion (extracellular to periplasm), encoded by phoE [SSON_0283] or ompF [SSON_0932] or SSON_1748 or ompC [SSON_2273].
- 2-Oxoglutarate [extracellular space] ⇌ 2-Oxoglutarate [periplasm]. Alpha-ketoglutarate transport via diffusion (extracellular to periplasm), encoded by phoE [SSON_0283] or ompF [SSON_0932] or SSON_1748 or ompC [SSON_2273].
- Adenine [extracellular space] ⇌ Adenine [periplasm]. Adenine transport via diffusion (extracellular to periplasm), encoded by phoE [SSON_0283] or ompF [SSON_0932] or SSON_1748 or ompC [SSON_2273].
- D-Alanyl-D-alanine [extracellular space] ⇌ D-Alanyl-D-alanine [periplasm]. D-alanyl-D-alanine (DalaDala) transport via diffusion (extracellular to periplasm), encoded by phoE [SSON_0283] or ompF [SSON_0932] or SSON_1748 or ompC [SSON_2273].
- L-Alanine [extracellular space] ⇌ L-Alanine [periplasm]. L-alanine transport via diffusion (extracellular to periplasm), encoded by phoE [SSON_0283] or ompF [SSON_0932] or SSON_1748 or ompC [SSON_2273].
- Allantoin [extracellular space] ⇌ Allantoin [periplasm]. Allantoin transport via diffusion (extracellular to periplasm), encoded by phoE [SSON_0283] or ompF [SSON_0932] or SSON_1748 or ompC [SSON_2273].
- Arbutin [extracellular space] → Arbutin [periplasm]. Arbutin transport via diffusion (extracellular to periplasm), encoded by ompC [SSON_2273] or SSON_1748 or phoE [SSON_0283] or ompF [SSON_0932].
- D-Allose [extracellular space] ⇌ D-Allose [periplasm]. Allose transport via diffusion (extracellular to periplasm), encoded by phoE [SSON_0283] or ompF [SSON_0932] or SSON_1748 or ompC [SSON_2273].
- L-Arabinose [extracellular space] ⇌ L-Arabinose [periplasm]. L-arabinose transport via diffusion (extracellular to periplasm), encoded by phoE [SSON_0283] or ompF [SSON_0932] or SSON_1748 or ompC [SSON_2273].
- L-Arginine [extracellular space] ⇌ L-Arginine [periplasm]. L-arginine transport via diffusion (extracellular to periplasm), encoded by phoE [SSON_0283] or ompF [SSON_0932] or SSON_1748 or ompC [SSON_2273].
- L-Ascorbate [extracellular space] ⇌ L-Ascorbate [periplasm]. L-ascorbate transport via diffusion (extracellular to periplasm), encoded by phoE [SSON_0283] or ompF [SSON_0932] or SSON_1748 or ompC [SSON_2273].
- AMP [extracellular space] ⇌ AMP [periplasm]. AMP transport via diffusion (extracellular to periplasm), encoded by ompC [SSON_2273] or ompF [SSON_0932] or SSON_1748 or phoE [SSON_0283].
- N-Acetyl-D-glucosamine(anhydrous)N-Acetylmuramic acid [extracellular space] ⇌ N-Acetyl-D-glucosamine(anhydrous)N-Acetylmuramic acid [periplasm]. GlcNAc-anhMurNAc transport via diffusion (extracellular to periplasm), encoded by phoE [SSON_0283] or ompF [SSON_0932] or SSON_1748 or ompC [SSON_2273].
- L-Asparagine [extracellular space] ⇌ L-Asparagine [periplasm]. L-asparagine transport via diffusion (extracellular to periplasm), encoded by phoE [SSON_0283] or ompF [SSON_0932] or SSON_1748 or ompC [SSON_2273].
- Arsenite [extracellular space] ⇌ Arsenite [periplasm]. Arsenite transport via diffusion (extracellular to periplasm), encoded by phoE [SSON_0283] or ompF [SSON_0932] or SSON_1748 or ompC [SSON_2273].
- L-Aspartate [extracellular space] ⇌ L-Aspartate [periplasm]. L-aspartate transport via diffusion (extracellular to periplasm), encoded by phoE [SSON_0283] or ompF [SSON_0932] or SSON_1748 or ompC [SSON_2273].
- Beta-Alanine [extracellular space] ⇌ Beta-Alanine [periplasm]. Beta-alanine transport via diffusion (extracellular to periplasm), encoded by phoE [SSON_0283] or ompF [SSON_0932] or SSON_1748 or ompC [SSON_2273].
- Biotin [extracellular space] ⇌ Biotin [periplasm]. Biotin transport via diffusion (extracellular to periplasm), encoded by ompC [SSON_2273] or SSON_1748 or phoE [SSON_0283] or ompF [SSON_0932].
- Butanesulfonate [extracellular space] ⇌ Butanesulfonate [periplasm]. Butanesulfonate transport via diffusion (extracellular to periplasm), encoded by phoE [SSON_0283] or ompF [SSON_0932] or SSON_1748 or ompC [SSON_2273].
- Butyrate (n-C4:0) [extracellular space] ⇌ Butyrate (n-C4:0) [periplasm]. Butyrate transport via diffusion (extracellular to periplasm), encoded by phoE [SSON_0283] or ompF [SSON_0932] or SSON_1748 or ompC [SSON_2273].
- N,N'-diacetylchitobiose [extracellular space] ⇌ N,N'-diacetylchitobiose [periplasm]. Chitobiose transport via diffusion (extracellular to periplasm), encoded by ompC [SSON_2273] or ompF [SSON_0932] or SSON_1748 or phoE [SSON_0283].
- Calcium [extracellular space] ⇌ Calcium [periplasm]. Calcium (Ca+2) transport via diffusion (extracellular to periplasm) (EC 3.6.3.8), encoded by phoE [SSON_0283] or ompF [SSON_0932] or SSON_1748 or ompC [SSON_2273].
- Citrate [extracellular space] ⇌ Citrate [periplasm]. Citrate transport via diffusion (extracellular to periplasm), encoded by phoE [SSON_0283] or ompF [SSON_0932] or SSON_1748 or ompC [SSON_2273].
- D-Carnitine [extracellular space] ⇌ D-Carnitine [periplasm]. D-carnitine transport via diffusion (extracellular to periplasm), encoded by SSON_1748 or ompC [SSON_2273] or ompF [SSON_0932] or phoE [SSON_0283].
- Cadmium [extracellular space] ⇌ Cadmium [periplasm]. Cadmium (Cd+2) transport via diffusion (extracellular to periplasm), encoded by phoE [SSON_0283] or ompF [SSON_0932] or SSON_1748 or ompC [SSON_2273].
- Chloride [extracellular space] ⇌ Chloride [periplasm]. Chloride (Cl-1) transport via diffusion (extracellular to periplasm), encoded by phoE [SSON_0283] or ompF [SSON_0932] or SSON_1748 or ompC [SSON_2273].
- CMP [extracellular space] ⇌ CMP [periplasm]. CMP transport via diffusion (extracellular to periplasm), encoded by phoE [SSON_0283] or ompF [SSON_0932] or SSON_1748 or ompC [SSON_2273].
- Chloramphenicol [extracellular space] ⇌ Chloramphenicol [periplasm]. Chloramphenicol transport via diffusion (extracellular to periplasm), encoded by SSON_1748 or ompC [SSON_2273] or ompF [SSON_0932] or phoE [SSON_0283].
- CO2 [extracellular space] ⇌ CO2 [periplasm]. CO2 transport via diffusion (extracellular to periplasm), encoded by phoE [SSON_0283] or ompF [SSON_0932] or SSON_1748 or ompC [SSON_2273].
- Cys Gly [extracellular space] ⇌ Cys Gly [periplasm]. L-Cysteinylglycine transport via diffusion (extracellular to periplasm), encoded by phoE [SSON_0283] or ompF [SSON_0932] or SSON_1748 or ompC [SSON_2273].
- Co2+ [extracellular space] ⇌ Co2+ [periplasm]. Cobalt (Co+2) transport via diffusion (extracellular to periplasm), encoded by phoE [SSON_0283] or ompF [SSON_0932] or SSON_1748 or ompC [SSON_2273].
- Choline [extracellular space] ⇌ Choline [periplasm]. Choline transport via diffusion (extracellular to periplasm), encoded by phoE [SSON_0283] or ompF [SSON_0932] or SSON_1748 or ompC [SSON_2273].
- L-Carnitine [extracellular space] ⇌ L-Carnitine [periplasm]. L-carnitine transport via diffusion (extracellular to periplasm), encoded by phoE [SSON_0283] or ompF [SSON_0932] or SSON_1748 or ompC [SSON_2273].
- Cytosine [extracellular space] ⇌ Cytosine [periplasm]. Cytosine transport via diffusion (extracellular to periplasm), encoded by phoE [SSON_0283] or ompF [SSON_0932] or SSON_1748 or ompC [SSON_2273].
- D-Alanine [extracellular space] ⇌ D-Alanine [periplasm]. D-Alanine transport via diffusion (extracellular to periplasm), encoded by phoE [SSON_0283] or ompF [SSON_0932] or SSON_1748 or ompC [SSON_2273].
- DAMP [extracellular space] ⇌ DAMP [periplasm]. DAMP transport via diffusion (extracellular to periplasm), encoded by phoE [SSON_0283] or ompF [SSON_0932] or SSON_1748 or ompC [SSON_2273].
- 1,5-Diaminopentane [extracellular space] ⇌ 1,5-Diaminopentane [periplasm]. 1,5-Diaminopentane transport via diffusion (extracellular to periplasm), encoded by phoE [SSON_0283] or ompF [SSON_0932] or SSON_1748 or ompC [SSON_2273].
- Decanoate (n-C10:0) [extracellular space] ⇌ Decanoate (n-C10:0) [periplasm]. Decanoate transport via diffusion (extracellular to periplasm), encoded by phoE [SSON_0283] or ompF [SSON_0932] or SSON_1748 or ompC [SSON_2273].
- DIMP C10H12N4O7P [extracellular space] ⇌ DIMP C10H12N4O7P [periplasm]. DIMP transport via diffusion (extracellular to periplasm), encoded by phoE [SSON_0283] or ompF [SSON_0932] or SSON_1748 or ompC [SSON_2273].
- Deoxyinosine [extracellular space] ⇌ Deoxyinosine [periplasm]. Deoxyinosine transport via diffusion (extracellular to periplasm), encoded by phoE [SSON_0283] or ompF [SSON_0932] or SSON_1748 or ompC [SSON_2273].
- DCMP [extracellular space] ⇌ DCMP [periplasm]. DCMP transport via diffusion (extracellular to periplasm), encoded by phoE [SSON_0283] or ompF [SSON_0932] or SSON_1748 or ompC [SSON_2273].
- 2-Dehydro-3-deoxy-D-gluconate [extracellular space] ⇌ 2-Dehydro-3-deoxy-D-gluconate [periplasm]. 2-dehydro-3-deoxy-D-gluconate transport via diffusion (extracellular to periplasm), encoded by ompF [SSON_0932] or SSON_1748 or ompC [SSON_2273] or phoE [SSON_0283].
- DGMP [extracellular space] ⇌ DGMP [periplasm]. DGMP transport via diffusion (extracellular to periplasm), encoded by phoE [SSON_0283] or ompF [SSON_0932] or SSON_1748 or ompC [SSON_2273].
- Deoxyguanosine [extracellular space] ⇌ Deoxyguanosine [periplasm]. Deoxyguanosine transport via diffusion (extracellular to periplasm), encoded by phoE [SSON_0283] or ompF [SSON_0932] or SSON_1748 or ompC [SSON_2273].
- Dimethyl sulfoxide [extracellular space] ⇌ Dimethyl sulfoxide [periplasm]. Dimethyl sulfoxide transport via diffusion (extracellular to periplasm), encoded by phoE [SSON_0283] or ompF [SSON_0932] or SSON_1748 or ompC [SSON_2273].
- Dimethyl sulfide [extracellular space] ⇌ Dimethyl sulfide [periplasm]. Dimethyl sulfide transport via diffusion (extracellular to periplasm), encoded by phoE [SSON_0283] or ompF [SSON_0932] or SSON_1748 or ompC [SSON_2273].
- Dihydroxyacetone [extracellular space] ⇌ Dihydroxyacetone [periplasm]. Dihydroxyacetone transport via diffusion (extracellular to periplasm), encoded by phoE [SSON_0283] or ompF [SSON_0932] or SSON_1748 or ompC [SSON_2273].
- Dopamine [extracellular space] ⇌ Dopamine [periplasm]. Dopamine transport via diffusion (extracellular to periplasm), encoded by phoE [SSON_0283] or ompF [SSON_0932] or SSON_1748 or ompC [SSON_2273].
- Doxorubicin [extracellular space] ⇌ Doxorubicin [periplasm]. Doxorubicin transport via diffusion (extracellular to periplasm), encoded by SSON_1748 or ompC [SSON_2273] or ompF [SSON_0932] or phoE [SSON_0283].
- Copper [extracellular space] ⇌ Copper [periplasm]. Copper (Cu+2) transport via diffusion (extracellular to periplasm), encoded by ompC [SSON_2273] or phoE [SSON_0283] or ompF [SSON_0932] or SSON_1748.
- D-Serine [extracellular space] ⇌ D-Serine [periplasm]. D-serine transport via diffusion (extracellular to periplasm), encoded by phoE [SSON_0283] or ompF [SSON_0932] or SSON_1748 or ompC [SSON_2273].
- DTMP [extracellular space] ⇌ DTMP [periplasm]. DTMP transport via diffusion (extracellular to periplasm), encoded by phoE [SSON_0283] or ompF [SSON_0932] or SSON_1748 or ompC [SSON_2273].
- DUMP [extracellular space] ⇌ DUMP [periplasm]. DUMP transport via diffusion (extracellular to periplasm), encoded by phoE [SSON_0283] or ompF [SSON_0932] or SSON_1748 or ompC [SSON_2273].
- Cu+ [extracellular space] ⇌ Cu+ [periplasm]. Copper (Cu+1) transport via diffusion (extracellular to periplasm), encoded by phoE [SSON_0283] or ompF [SSON_0932] or SSON_1748 or ompC [SSON_2273].
- Ethanesulfonate [extracellular space] ⇌ Ethanesulfonate [periplasm]. Ethanesulfonate transport via diffusion (extracellular to periplasm), encoded by phoE [SSON_0283] or ompF [SSON_0932] or SSON_1748 or ompC [SSON_2273].
- Hydrogen cyanide [extracellular space] ⇌ Hydrogen cyanide [periplasm]. Cyanide transport via diffusion (extracellular to periplasm), encoded by phoE [SSON_0283] or ompF [SSON_0932] or SSON_1748 or ompC [SSON_2273].
- Ethanol [extracellular space] ⇌ Ethanol [periplasm]. Ethanol transport via diffusion (extracellular to periplasm), encoded by phoE [SSON_0283] or ompF [SSON_0932] or SSON_1748 or ompC [SSON_2273].
- Cyanate [extracellular space] ⇌ Cyanate [periplasm]. Cyanate transport via diffusion (extracellular to periplasm), encoded by phoE [SSON_0283] or ompF [SSON_0932] or SSON_1748 or ompC [SSON_2273].
- D-Fructose 6-phosphate [extracellular space] ⇌ D-Fructose 6-phosphate [periplasm]. Fructose 6-phosphate transport via diffusion (extracellular to periplasm), encoded by phoE [SSON_0283] or ompF [SSON_0932] or SSON_1748 or ompC [SSON_2273].
- D-Cysteine [extracellular space] ⇌ D-Cysteine [periplasm]. D-cysteine transport via diffusion (extracellular to periplasm), encoded by phoE [SSON_0283] or ompF [SSON_0932] or SSON_1748 or ompC [SSON_2273].
- Formaldehyde [extracellular space] ⇌ Formaldehyde [periplasm]. Formaldehyde transport via diffusion (extracellular to periplasm), encoded by phoE [SSON_0283] or ompF [SSON_0932] or SSON_1748 or ompC [SSON_2273].
- Ethanolamine [extracellular space] ⇌ Ethanolamine [periplasm]. Ethanolamine transport via diffusion (extracellular), encoded by phoE [SSON_0283] or ompF [SSON_0932] or SSON_1748 or ompC [SSON_2273].
- L-Cysteine [extracellular space] ⇌ L-Cysteine [periplasm]. L-cysteine transport via diffusion (extracellular to periplasm), encoded by phoE [SSON_0283] or ompF [SSON_0932] or SSON_1748 or ompC [SSON_2273].
- Fe2+ [extracellular space] ⇌ Fe2+ [periplasm]. Iron (II) transport via diffusion (extracellular to periplasm), encoded by phoE [SSON_0283] or ompF [SSON_0932] or SSON_1748 or ompC [SSON_2273].
- Iron (Fe3+) [extracellular space] ⇌ Iron (Fe3+) [periplasm]. Iron (III) transport via diffusion (extracellular to periplasm), encoded by phoE [SSON_0283] or ompF [SSON_0932] or SSON_1748 or ompC [SSON_2273].
- Fructoselysine [extracellular space] ⇌ Fructoselysine [periplasm]. Fructoselysine transporter via diffusion (extracellular), encoded by phoE [SSON_0283] or ompF [SSON_0932] or SSON_1748 or ompC [SSON_2273].
- D-Fructuronate [extracellular space] ⇌ D-Fructuronate [periplasm]. D-fructuronate transport via diffusion (extracellular), encoded by phoE [SSON_0283] or ompF [SSON_0932] or SSON_1748 or ompC [SSON_2273].
- D-Fructose [extracellular space] ⇌ D-Fructose [periplasm]. D-fructose transport via diffusion (extracellular to periplasm), encoded by phoE [SSON_0283] or ompF [SSON_0932] or SSON_1748 or ompC [SSON_2273].
- L-Fucose [extracellular space] ⇌ L-Fucose [periplasm]. L-fucose transport via diffusion (extracellular to periplasm), encoded by phoE [SSON_0283] or ompF [SSON_0932] or SSON_1748 or ompC [SSON_2273].
- Cytidine [extracellular space] ⇌ Cytidine [periplasm]. Cytidine transport via diffusion (extracellular to periplasm), encoded by phoE [SSON_0283] or ompF [SSON_0932] or SSON_1748 or ompC [SSON_2273].
- Fumarate [extracellular space] ⇌ Fumarate [periplasm]. Fumarate transport via diffusion (extracellular to periplasm), encoded by phoE [SSON_0283] or ompF [SSON_0932] or SSON_1748 or ompC [SSON_2273].
- Fusidic acid [extracellular space] ⇌ Fusidic acid [periplasm]. Fusidic acid transport via diffusion (extracellular to periplasm), encoded by SSON_1748 or ompC [SSON_2273] or ompF [SSON_0932] or phoE [SSON_0283].
- D-Glucose 1-phosphate [extracellular space] ⇌ D-Glucose 1-phosphate [periplasm]. D-glucose 1-phosphate transport via diffusion, encoded by phoE [SSON_0283] or ompF [SSON_0932] or SSON_1748 or ompC [SSON_2273].
- D-Lactate [extracellular space] ⇌ D-Lactate [periplasm]. D-lactate transport via diffusion (extracellular to periplasm), encoded by phoE [SSON_0283] or ompF [SSON_0932] or SSON_1748 or ompC [SSON_2273].
- Sn-Glycero-3-phosphocholine [extracellular space] ⇌ Sn-Glycero-3-phosphocholine [periplasm]. Glycero-3-phosphocholine transport via diffusion (extracellular to periplasm), encoded by phoE [SSON_0283] or ompF [SSON_0932] or SSON_1748 or ompC [SSON_2273].
- D-Glucose 6-phosphate [extracellular space] ⇌ D-Glucose 6-phosphate [periplasm]. Glucose 6-phosphate transport via diffusion (extracellular to periplasm), encoded by phoE [SSON_0283] or ompF [SSON_0932] or SSON_1748 or ompC [SSON_2273].
- Sn-Glycero-3-phosphoethanolamine [extracellular space] ⇌ Sn-Glycero-3-phosphoethanolamine [periplasm]. Glycero-3-phosphoethanolamine transport via diffusion (extracellular to periplasm), encoded by ompF [SSON_0932] or SSON_1748 or ompC [SSON_2273] or phoE [SSON_0283].
- Glycerophosphoglycerol [extracellular space] ⇌ Glycerophosphoglycerol [periplasm]. Glycerophoglycerol transport via diffusion (extracellular to periplasm), encoded by phoE [SSON_0283] or ompF [SSON_0932] or SSON_1748 or ompC [SSON_2273].
- Sn-Glycero-3-phospho-1-inositol [extracellular space] ⇌ Sn-Glycero-3-phospho-1-inositol [periplasm]. Glycero-3-phospho-1-inositol transport via diffusion (extracellular to periplasm), encoded by phoE [SSON_0283] or ompF [SSON_0932] or SSON_1748 or ompC [SSON_2273].
- Glycerophosphoserine [extracellular space] ⇌ Glycerophosphoserine [periplasm]. Glycerophosphserine transport via diffusion (extracellular to periplasm), encoded by phoE [SSON_0283] or ompF [SSON_0932] or SSON_1748 or ompC [SSON_2273].
- Formate [extracellular space] ⇌ Formate [periplasm]. Formate transport via diffusion (extracellular to periplasm), encoded by phoE [SSON_0283] or ompF [SSON_0932] or SSON_1748 or ompC [SSON_2273].
- D-Glucarate [extracellular space] ⇌ D-Glucarate [periplasm]. D-glucarate transport via diffusion (extracellular to periplasm), encoded by phoE [SSON_0283] or ompF [SSON_0932] or SSON_1748 or ompC [SSON_2273].
- Alpha-D-Galactose 1-phosphate [extracellular space] ⇌ Alpha-D-Galactose 1-phosphate [periplasm]. D-galactose 1-phosphate transport via diffusion (extracellular to periplasm), encoded by phoE [SSON_0283] or ompF [SSON_0932] or SSON_1748 or ompC [SSON_2273].
- Beta D-Galactose [extracellular space] ⇌ Beta D-Galactose [periplasm]. Beta D-galactose transport via diffusion (extracellular to periplasm), encoded by phoE [SSON_0283] or ompF [SSON_0932] or SSON_1748 or ompC [SSON_2273].
- D-Glucuronate 1-phosphate [extracellular space] ⇌ D-Glucuronate 1-phosphate [periplasm]. D-glucuronate 1-phosphate transport via diffusion (extracellular to periplasm), encoded by phoE [SSON_0283] or ompF [SSON_0932] or SSON_1748 or ompC [SSON_2273].
- D-Glucuronate [extracellular space] ⇌ D-Glucuronate [periplasm]. D-glucuronat transport via diffusion (extracellular to periplasm), encoded by phoE [SSON_0283] or ompF [SSON_0932] or SSON_1748 or ompC [SSON_2273].
- Glycerol [extracellular space] ⇌ Glycerol [periplasm]. Glycerol transport via diffusion (extracellular to periplasm), encoded by phoE [SSON_0283] or ompF [SSON_0932] or SSON_1748 or ompC [SSON_2273].
- D-Glucose [extracellular space] ⇌ D-Glucose [periplasm]. Glucose transport via diffusion (extracellular to periplasm), encoded by phoE [SSON_0283] or ompF [SSON_0932] or SSON_1748 or ompC [SSON_2273].
- Glycine [extracellular space] ⇌ Glycine [periplasm]. Glycine transport via diffusion (extracellular to periplasm), encoded by phoE [SSON_0283] or ompF [SSON_0932] or SSON_1748 or ompC [SSON_2273].
- L-Glutamine [extracellular space] ⇌ L-Glutamine [periplasm]. L-glutamine transport via diffusion (extracellular to periplasm), encoded by phoE [SSON_0283] or ompF [SSON_0932] or SSON_1748 or ompC [SSON_2273].
- GMP [extracellular space] ⇌ GMP [periplasm]. GMP transport via diffusion (extracellular to periplasm), encoded by SSON_1748 or ompC [SSON_2273] or phoE [SSON_0283] or ompF [SSON_0932].
- L-Galactonate [extracellular space] ⇌ L-Galactonate [periplasm]. L-galactonate transport via diffusion (extracellular to periplasm), encoded by ompC [SSON_2273] or SSON_1748 or ompF [SSON_0932] or phoE [SSON_0283].
- L-Glutamate [extracellular space] ⇌ L-Glutamate [periplasm]. L-glutamate transport via diffusion (extracellular to periplasm), encoded by phoE [SSON_0283] or ompF [SSON_0932] or SSON_1748 or ompC [SSON_2273].
- D-Glyceraldehyde [extracellular space] ⇌ D-Glyceraldehyde [periplasm]. Glyceraldehyde transport via diffusion (extracellular to periplasm), encoded by phoE [SSON_0283] or ompF [SSON_0932] or SSON_1748 or ompC [SSON_2273].
- Glycine betaine [extracellular space] ⇌ Glycine betaine [periplasm]. Glycine betaine transport via diffusion (extracellular to periplasm), encoded by phoE [SSON_0283] or ompF [SSON_0932] or SSON_1748 or ompC [SSON_2273].
- D-Galactonate [extracellular space] ⇌ D-Galactonate [periplasm]. D-galactonate transport via diffusion (extracellular to periplasm), encoded by phoE [SSON_0283] or ompF [SSON_0932] or SSON_1748 or ompC [SSON_2273].
- Glycerol 2-phosphate [extracellular space] ⇌ Glycerol 2-phosphate [periplasm]. Glycerol-2-phosphate transport via diffusion (extracellular to periplasm), encoded by ompC [SSON_2273] or phoE [SSON_0283] or ompF [SSON_0932] or SSON_1748.
- Guanosine [extracellular space] ⇌ Guanosine [periplasm]. Guanosine transport via diffusion (extracellular to periplasm), encoded by phoE [SSON_0283] or ompF [SSON_0932] or SSON_1748 or ompC [SSON_2273].
- Glycerol 3-phosphate [extracellular space] ⇌ Glycerol 3-phosphate [periplasm]. Glycerol-3-phosphate transport via diffusion (extracellular to periplasm), encoded by phoE [SSON_0283] or ompF [SSON_0932] or SSON_1748 or ompC [SSON_2273].
- Oxidized glutathione [extracellular space] ⇌ Oxidized glutathione [periplasm]. Glutathione (ox) transport via diffusion (extracellular to periplasm), encoded by phoE [SSON_0283] or ompF [SSON_0932] or SSON_1748 or ompC [SSON_2273].
- (R)-Glycerate [extracellular space] ⇌ (R)-Glycerate [periplasm]. D-glycerate transport via diffusion (extracellular to periplasm), encoded by phoE [SSON_0283] or ompF [SSON_0932] or SSON_1748 or ompC [SSON_2273].
- D-Galactarate [extracellular space] ⇌ D-Galactarate [periplasm]. D-galactarte transport via diffusion (extracellular to periplasm), encoded by phoE [SSON_0283] or ompF [SSON_0932] or SSON_1748 or ompC [SSON_2273].
- Reduced glutathione [extracellular space] ⇌ Reduced glutathione [periplasm]. Glutathione transport via diffusion (extracellular to periplasm), encoded by phoE [SSON_0283] or ompF [SSON_0932] or SSON_1748 or ompC [SSON_2273].